PSR1 (SGD:S000003933)
GO-CAM causal activity model. Organism: Saccharomyces cerevisiae S288C.

Annotated activities:
- PSR1 acts in negative regulation of TORC1 signaling (part of cellular response to amino acid starvation) [PMID 30142151]
- PSR1 acts in positive regulation of transcription by RNA polymerase II (part of cellular response to heat) [PMID 12090248]
- PSR1 has phosphoprotein phosphatase activity [PMID 10777497]
Other statements:
- PSR1 (located in cytosol) [PMID 26928762]
- PSR1 (located in plasma membrane) [PMID 10777497]